Mechanism by which Grem1 regulates the TGFB1/Smad2/3 signaling pathway in IVDD
Grem1 accelerates nucleus pulposus cell apoptosis and intervertebral disc degeneration by inhibiting TGF-β-mediated Smad2/3 phosphorylation. Shunlun Chen, et al. Exp Mol Med. 2022 Apr;54(4):518-530. PMC9076866, F8

Grem1 inhibited Grem1-induced apoptosis and ECM component alteration by mediating the TGF-β/Smad signaling pathway. ECM extracellular matrix.

Candidate Homo sapiens genes, from OCR of the figure and alias matching: GREM1, SMAD3, SMAD2, SMAD4
